Curated chemical-gene interactions, Comparative Toxicogenomics Database
Organism: Homo sapiens

The compound affects the phosphorylation of protein:
- CCNB1, CDC25C, CDK1, FOXM1 (PMID 21229608)

The compound results in increased expression of protein:
- CCNB1, CDKN1A (PMID 21229608)

The compound results in increased activity of protein:
- SMPD1 (PMID 21229608)

Effects on cell and tissue processes:
- the compound results in increased apoptotic process, in Leukocytes, Cell Line, Tumor (PMID 21229608)
- Desipramine inhibits the reaction [the compound results in increased apoptotic process], in Leukocytes, Cell Line, Tumor (PMID 21229608)
- the compound results in decreased cell cycle, in Leukocytes, Cell Line, Tumor (PMID 21229608)
- the compound results in decreased cell population proliferation, in Leukocytes, Cell Line, Tumor (PMID 21229608)

Compound: 5,7,3'-trihydroxy-3,4'-dimethoxyflavone (MeSH C549753)
